Clinical promise of next-generation complement therapeutics
Clinical promise of next-generation complement therapeutics. Dimitrios C. Mastellos, et al. Nat Rev Drug Discov. ;18(9):707-729. PMC7340853, F1

Whereas complement typically exerts its various effector functions for defensive purposes, damaged host cells or foreign surfaces (for example, transplants and biomaterials) may trigger the cascade and cause clinical complications. For example, binding of natural antibodies (NAbs) to neoepitopes, released, for example, after hypoxia, or of auto-antibodies (AAbs) to auto-antigens may initiate the classical pathway (CP). Other damage-associated molecular patterns (DAMPs) can trigger the CP directly or invoke the lectin pathway (LP) via any of its pattern-recognition receptors, that is, mannose-binding lectin (MBL), ficolins (Fcns) or certain collectins (CLs). Either event leads to the formation of CP/LP C3 convertases (C4b2b), which in turn cleave C3 to generate the anaphylatoxin C3a and the opsonin C3b. Hydrolysis of C3 (depicted as C3*; also termed C3(H2O)), which may either occur spontaneously (tick-over) or upon surface contact, provides a low-level activation of the alternative pathway (AP) by forming an initial AP C3 convertase (C3*Bb) with Factors B and D (FB and FD); thereby released C3b may assemble further AP C3 convertases (C3bBb), deposit directly on surfaces or, potentially, be recruited to select surfaces by the modulator properdin (FP). Surface-deposited C3b is the driving force of an amplification loop that leads to rapid opsonization with C3b. Increasing density of C3b favours the formation of CP/LP or AP C5 convertases (C4b2b3b and C3bBb3b, respectively) that cleave C5 to generate the potent chemoattractant and immune modulator of C5a and C5b, the initial component of the membrane attack complex (MAC), which may cause lysis, cell damage and/or signalling events. In a parallel breakdown pathway, complement regulators such as Factor H (FH), complement receptor 1 (CR1) or CD55 destabilize convertases and impair the amplification loop. Some regulators also serve as essential cofactors for the Factor I (FI)-mediated degradation of C3b to iC3b (that is, FH, CR1 and CD46) and C3dg (that is, CR1). These opsonin fragments modulate immune functions, including cell adhesion and activation, phagocytosis, cell signalling and stimulation of B cells and follicular dendritic cells. FH is the major fluid-phase regulator of the AP, whereas C4b-binding protein (C4BP) and C1 esterase inhibitor (C1-INH) control CP/LP activation, carboxypeptidase N (CPN) modulates anaphylatoxin activity and CD59 impairs MAC formation. Many complement proteins belong to major drug target classes, such as serine proteases or G protein-coupled receptors (GPCR), and/or engage in protein–protein interactions (PPIs) that may be modulated with therapeutic antibodies. MASP, mannose-binding lectin-associated serine protease; pFD, pro-FD. Top right image adapted with permission from REF., Science/AAAS.

Text mining of the figure suggests these Homo sapiens genes: CP, MASP2, MASP1, C1R, C3, C1S, C4A, FH, CD55, CR1, C5, CD46, C5AR2, C6, C7, C9, CD59
Text mining of the figure suggests these Mus musculus genes: Cp, ap, Masp2, Masp1, C3, fd, C4a, C4bp, fh, Cd55, Cd46, C5ar2, C5ar1, C6, C7, C9, ac
